Caption: PG: prostaglandin; COX: cyclooxygenase; NSAIDs: non-steroidal anti-inflammatory drugs; EP2: prostaglandin E receptor 2; EP4: prostaglandin E receptor 4; PTH: parathyroid hormone.
Paper: NON-STEROIDAL ANTI-INFLAMMATORY DRUGS AS POTENTIAL DISEASE MODIFYING MEDICATIONS IN AXIAL SPONDYLOARTHRITIS. Runsheng Wang, et al. Arthritis Rheumatol. ;72(4):518-528. PMC7113090, F1
Pathway figure: Prostaglandin pathway and bone metabolism
